Relations of Homo sapiens MAGEB10 in Comparative Toxicogenomics Database, through Pathway Commons
This database curates links between chemicals and genes. Its gene-to-gene pairs are inferred by rule, often only because both genes are linked to the same chemical, so the cited papers may not show a direct effect.

MAGEB10 is affected by 8-Br-cAMP [PMID 22079614]; CGP 52608 [PMID 28238834]; aflatoxin B1 [PMID 27153756]; benzo[a]pyrene [PMID 27901495]; valproic acid [PMID 29154799].
MAGEB10 is in a complex with RORA.